Organism: Homo sapiens

Regulation collected from pathway and interaction resources:
- Binding partners, no direction known: SLC7A14 [HINT, HuRI, IntAct; PMID 33961781, 32296183]; YIPF1 [HINT, HuRI, IntAct; PMID 33961781, 25416956, 32296183]; YIPF2 [HPRD, HuRI, IntAct, SPIKE; PMID 16189514, 25416956, 32296183, 17145710]

Intercellular roles and location: intracellular, transmembrane

Target: YIPF6
Identifier: Q96EC8
Protein name: Protein YIPF6